Tarextumab (USAN/INN)
KEGG drug D11775

[Properties]
- Formula: C6338H9804N1700O1990S48
- Exact mass: 143106.4819
- Mol weight: 143195.07
- Type: Peptide Bispecific antibody
- Sequence: (Heavy chain) EVQLVESGGG LVQPGGSLRL SCAASGFTFS SSGMSWVRQA PGKGLEWVSV IASSGSNTYY ADSVKGRFTI SRDNSKNTLY LQMNSLRAED TAVYYCARSI FYTTWGQGTL VTVSSASTKG PSVFPLAPCS RSTSESTAAL GCLVKDYFPE PVTVSWNSGA LTSGVHTFPA VLQSSGLYSL SSVVTVPSSN FGTQTYTCNV DHKPSNTKVD KTVERKCCVE CPPCPAPPVA GPSVFLFPPK PKDTLMISRT PEVTCVVVDV SHEDPEVQFN WYVDGVEVHN AKTKPREEQF NSTFRVVSVL TVVHQDWLNG KEYKCKVSNK GLPAPIEKTI SKTKGQPREP QVYTLPPSRE EMTKNQVSLT CLVKGFYPSD IAVEWESNGQ PENNYKTTPP MLDSDGSFFL YSKLTVDKSR WQQGNVFSCS VMHEALHNHY TQKSLSLSPG K (Light chain) DIVLTQSPAT LSLSPGERAT LSCRASQSVR SNYLAWYQQK PGQAPRLLIY GASSRATGVP ARFSGSGSGT DFTLTISSLE PEDFAVYYCQ QYSNFPITFG QGTKVEIKRT VAAPSVFIFP PSDEQLKSGT ASVVCLLNNF YPREAKVQWK VDNALQSGNS QESVTEQDSK DSTYSLSSTL TLSKADYEKH KVYACEVTHQ GLSSPVTKSF NRGEC (Disulfide bridge: H22-H96, H129-L215, H142-H198, H217-H'217, H218@H'218, H221-H'221, H224-H'224, H255-H315, H361-H419, H'22-H'96, H'129-L'215, H'142-H'198, H'255-H'315, H'361-H'419, L23-L89, L135-L195, L'23-L'89, L'135-L'195)

[Efficacy]
- Antineoplastic, Anti-Notch receptor antibody

[Targets]
- NOTCH2
- NOTCH3

[Pathways of the targets]
- Notch signaling pathway (hsa04330)
- Pathways in cancer (hsa05200)

[Classification]
- Target-based classification of drugs > Not elsewhere classified > Environmental information processing > Notch signaling > NOTCH2
- Target-based classification of drugs > Not elsewhere classified > Environmental information processing > Notch signaling > NOTCH3

[Comment]
- Treatment of cancer

[Cross-references]
- CAS: 1359940-55-8
- PubChem: 405226641
